Category: CUT class homeoboxes and pseudogenes
Organism: Homo sapiens
Source: HGNC, mainclass

Members (7):
1. CUX1, CUX2, ONECUT1, ONECUT2, ONECUT3, SATB1, SATB2